A compound

[Properties]
* Formula: C46H46N2O23
* Exact mass: 994.2491
* Mol weight: 994.857

Name of this compound: Calcein AM
KEGG compound C11257

[Cross-references]
* CAS: 148504-34-1
* PubChem: 13434
* ChEBI: 3303
* NIKKAJI: J674.668C
